Type: synthetic organic

Targets:
1. 5-HT1A receptor [HTR1A] (agonist, full agonist; pKi 7.3; human; PMID 9760039)
2. D2 receptor [Drd2] (antagonist; pKi 8.8; rat; PMID 10617689)
3. D2 receptor [DRD2] (antagonist; pKi 8.5; human; PMID 8531087)
4. D3 receptor [DRD3] (antagonist, selective; pKi 9.5; human; PMID 8531087)
5. D4 receptor [Drd4] (antagonist; pKi 6.4; rat; PMID 10617689)

Ligand: nafadotride